lrrc51 (ZFIN:ZDB-GENE-060929-962)
GO-CAM causal activity model. Organism: Danio rerio.

Annotated activities:
- lrrc51 has no recorded biological process [no data found: GO_REF:0000015]
Other statements:
- lrrc51 (located in nucleus) [direct assay: PMID 25139857]